A mathematical model

Component R
  values: R = 1
  d(R)/dtime = phi_2b * O + (k_1b + l_2b) * I_1 - (phi_2 * p * R + phi_1 * R)
Component O
  values: O = 0
  d(O)/dtime = phi_2 * p * R + phi_4b * A + k_3b * S - (phi_2b + phi_4 + 1 * phi_3) * O
Component S
  S = 1 - (R + O + A + I_1 + I_2)
Component I_1
  values: I_1 = 0
  d(I_1)/dtime = phi_1 * R - (k_1b + l_2b) * I_1
Component I_2
  values: I_2 = 0
  d(I_2)/dtime = phi_5 * A - (k_1b + l_2b) * I_2
Component A
  values: A = 0
  d(A)/dtime = phi_4 * O + (k_1b + l_2b) * I_2 - (phi_4b * A + phi_5 * A)
Component open_probability
  open_probability = (0.1 * O + 0.9 * A)^4
Component reaction_rate_constants
  values: k_1a = 0.64 second order rate constant, k_1b = 0.04 first order rate constant, k_2a = 37.4 second order rate constant, k_2b = 1.4 first order rate constant, k_3a = 0.11 second order rate constant, k_3b = 29.8 first order rate constant, k_4a = 4 second order rate constant, k_4b = 0.54 first order rate constant, l_2a = 1.7 first order rate constant, l_2b = 0.8 first order rate constant, l_4a = 1.7 second order rate constant, l_4b = 2.5 second order rate constant, l_6a = 4707 first order rate constant, l_6b = 11.4 first order rate constant, L_1 = 0.12 micromolar, L_3 = 0.025 micromolar, L_5 = 54.7 micromolar, p = 10 micromolar, c = 1 micromolar
  phi_1 = (k_1a * L_1 + l_2a) * c / (L_1 + c * (1 + L_1 / L_3))
  phi_2 = (k_2a * L_3 + l_4a * c) / (L_3 + c * (1 + L_3 / L_1))
  phi_2b = (k_2b + l_4b * c) / (1 + c / L_5)
  phi_3 = k_3a * L_5 / (c + L_5)
  phi_4 = (k_4a * L_5 + l_6a) * c / (c + L_5)
  phi_4b = L_1 * (k_4b + l_6b) / (c + L_1)
  phi_5 = (k_1a * L_1 + l_2a) * c / (c + L_1)

This is A Dynamic Model Of The Type-2 Inositol Triphosphate Receptor (CellML model, repository ModelEngineering/ExplorerSB).

Publication: PMID 11842185

This CellML model runs in OpenCell and COR and the units are consistent throughout. The model runs to recreate published results and is currently configured to recreate Figure 4 (Lower Plot, Trace 4), but variation of the IP3 and Calcium concentrations will allow the model to recreate different figures.
ABSTRACT: The dynamic properties of the inositol (1,4,5)-trisphosphate (IP(3)) receptor are crucial for the control of intracellular Ca(2+), including the generation of Ca(2+) oscillations and waves. However, many models of this receptor do not agree with recent experimental data on the dynamic responses of the receptor. We construct a model of the IP(3) receptor and fit the model to dynamic and steady-state experimental data from type-2 IP(3) receptors. Our results indicate that, (i) Ca(2+) binds to the receptor using saturating, not mass-action, kinetics; (ii) Ca(2+) decreases the rate of IP(3) binding while simultaneously increasing the steady-state sensitivity of the receptor to IP(3); (iii) the rate of Ca(2+)-induced receptor activation increases with Ca(2+) and is faster than Ca(2+)-induced receptor inactivation; and (iv) IP(3) receptors are sequentially activated and inactivated by Ca(2+) even when IP(3) is bound. Our results emphasize that measurement of steady-state properties alone is insufficient to characterize the functional properties of the receptor.
The original paper reference is cited below:
A dynamic model of the type-2 inositol triphosphate receptor, James Sneyd and Jean-Francois Dufour, 2002, Proceedings of the National Academy of Sciences , 99, 2398-2403. PubMed ID: 11842185